Impact of HGF/c-MET Signaling Pathway on Immune-Suppressive Cells and Their Interactions: Immune-suppressive cells primarily include CAFs, TAMs, MDSCs, and Tregs
Targeting HGF/c-MET signaling to regulate the tumor microenvironment: Implications for counteracting tumor immune evasion. Yang Xia, et al. Cell Commun Signal. 2025;23(NA). PMC11762533, F2

Impact of HGF/c-MET Signaling Pathway on Immune-Suppressive Cells and Their Interactions: Immune-suppressive cells primarily include CAFs, TAMs, MDSCs, and Tregs. Firstly, abnormal activation of the HGF/c-MET signaling pathway can activate downstream pathways in M1-type TAMs, such as P13K-Arg1, P13K-HDM1-HIF2, and STAT3, promoting the polarization of M2-type TAMs. M2-type TAMs secrete cytokines like TGF-β, PGE2, and VEGF, which promote tumor progression. Secondly, the HGF/c-MET signaling pathway can activate the STAT3 pathway in MDSCs, leading to MDSC expansion, and promoting Treg proliferation through TGF-β secretion by MDSCs. Tregs can secrete various cytokines (IL-2, IL-10, TGF-β, CTLA-4) to inhibit the function of CTLs and NK cells. Additionally, the HGF/c-MET signaling pathway and FGF19/FGFR4 signaling can activate the ERK1/2-ETV4 downstream pathway in tumor cells, increasing the secretion of CCL2 and promoting the recruitment of MDSCs to the tumor site. CAFs can secrete various cytokines that affect other immune-suppressive cells: they induce M2-type TAM polarization by secreting MCP-1 and Chi3L1, indirectly induce M2 polarization in TAMs by increasing ROS production in M1-type TAMs, participate in the induction and maintenance of Treg cells by secreting VEGF-A, and recruit MDSCs to the tumor site through CCL2 secretion via the STAT3-CCL2 signaling pathway. This figure was created using Figdraw

Possible Homo sapiens genes, matched automatically to the figure's text: HGF, STAT3, ARG1, CHI3L1, TAM, MSC, FGF19, FGFR4, ETV2, ETV4
